cariporide
Rattus norvegicus, Comparative Toxicogenomics Database, MeSH C093373

Cariporide affects the expression of mRNA:
- Edn1, Edn3 (PMID 14749038)

Cariporide results in decreased activity of protein:
- Slc9a1 (PMID 14749038)

Interactions in context:
- [cariporide results in decreased activity of SLC9A2 protein] which results in decreased transport of Chlorides (PMID 10958346)
- [cariporide results in decreased activity of SLC9A2 protein] which results in decreased transport of Sodium (PMID 10958346)

Effects on cell and tissue processes:
- BMS 180448 promotes the reaction [cariporide results in increased regulation of heart contraction], in Cardiovascular System (PMID 14585386)
- cariporide results in increased regulation of heart contraction, in Cardiovascular System (PMID 14585386)
- Diazoxide promotes the reaction [cariporide results in increased regulation of heart contraction], in Cardiovascular System (PMID 14585386)
